# Psoriasis
Organism: Homo sapiens
Source: DisGeNet, disease

Members (56):
- AP1S3, APOE, CARD14, CARM1, CAT, CP, CRP, CSF2, CSMD1, CYP2S1, ERAP1, FBXL19, GJB2, HCAR2, HLA-C, IFIH1, IFNLR1, IL12B, IL13, IL1B, IL23A, IL23R, IL36RN, IL4, IL6, LCE3B, LCE3C, LCE3D, MKI67, NFKBIA, NOS2, PCNA, PPARG, PTTG1, REL, REN, RIGI, RNF114, RUNX3, S100A7, SERPINB8, SOD2, STAT3, TAGAP, TGFA, TNF, TNFAIP3, TNIP1, TP53, TRAF3IP2
- TYK2, VEGFA, VNN1, VNN2, ZC3H12C, ZNF816